Regulator: DYNLL1 (dynein light chain LC8-type 1)
Species: Homo sapiens
Database: CollecTRI2
Regulator class: candidate transcription cofactor
Content: signed links from curated resources and from text mining of abstracts (ExTRI2); counts in brackets are statements of an increase or a decrease

Activated targets (3):
- ATMIN (ATM interactor): ExTRI2 (2 up, 0 down); PMID 22167198, 28922373
- BCL2 (BCL2 apoptosis regulator): ExTRI2; PMID 35619131
- MYO5A (myosin VA): ExTRI2; PMID 15384421, 19036713

Repressed targets (3):
- BCL2L11 (BCL2 like 11): ExTRI2 (1 up, 1 down); PMID 15384421, 30019621, 30860871, 11513870, 22891272
- NOS1 (nitric oxide synthase 1): ExTRI2 (3 up, 8 down); PMID 17941806, 16781079, 34266605, 27523033, 27481317, 10697246, 21270901, 10417510 and 2 more
- TRPS1 (transcriptional repressor GATA binding 1): ExTRI2 (0 up, 2 down); PMID 12761050

Targets with no sign in the literature, given a positive sign by the database's default rules (10):
- IFIT2 (interferon induced protein with tetratricopeptide repeats 2): ExTRI2; PMID 21094642
- NDE1 (nudE neurodevelopment protein 1): ExTRI2; PMID 21911489
- PAK1 (p21 (RAC1) activated kinase 1): ExTRI2; PMID 19557173, 18650427
- DLGAP1 (DLG associated protein 1): ExTRI2; PMID 15384421
- NRF1 (nuclear respiratory factor 1): ExTRI2; PMID 15384421
- IDH1 (isocitrate dehydrogenase (NADP(+)) 1): ExTRI2; PMID 25263009
- TP53BP1 (tumor protein p53 binding protein 1): ExTRI2; PMID 36335430, 15611139
- GPX3 (glutathione peroxidase 3): ExTRI2; PMID 32987309
- HDAC3 (histone deacetylase 3): ExTRI2; PMID 25623232
- GPHN (gephyrin): ExTRI2; PMID 21094642, 15384421
